MRX4 (SGD:S000006089)
Organism: Saccharomyces cerevisiae S288C
Type: Gene Ontology causal activity model

Annotated activities:
- MRX4 has translation regulator activity; occurs in mitochondrial matrix; part of regulation of translational initiation [direct assay, mutant phenotype: PMID 40637229]